Organism: Homo sapiens

Steps in order:

1. MeSeH is methylated to Me2Se by MeSeH methyltransferase
A yet to be identified enzyme with methylselenol methyltransferase (MeSeHMT) activity is involved in the methylation of methylselenol aka methaneselenol (MeSeH) into dimethyl selenide (Me2Se) in tandem with S-adenosylmethionine (AdoMet) transforming into S-adenosylhomocysteine (AdoHcy). This reaction is inferred from the event in rat (Ohta and Suzuki 2008, Hsieh and Ganther 1977).
Equation: MeSeH + SAM => Me2Se + SAH
Location: cytosol
Catalyst: MeSeHMT, methaneselenol methyltransferase activity
Where:
  MeSeH = methylselenol
  SAM = S-adenosyl-L-methionine zwitterion
  Me2Se = dimethylselenide
  SAH = S-adenosyl-L-homocysteine zwitterion
References, PMID: 17988700, 14705
Follows, from another pathway: Excess SeMet is cleaved into MeSeH by PXLP-K212-CTH; MeSec is hydrolysed to MeSeH by PXLP-K212-CTH; H2Se is methylated to MeSeH by H2Se methyltransferase; MeSeOH is reduced to MeSeH by TXNRD1; MeSebGalNac is hydrolysed to MeSeH and bGalNac
Leads to: step 2

2. Me2Se is methylated to Me3Se+ by INMT
Indolethylamine N-methyltransferase (INMT) is involved in the methylation of dimethyl selenide (Me2Se) into trimethylselenonium (Me3Se+) in tandem with S-adenosylmethionine (AdoMet) transforming into S-adenosylhomocysteine (AdoHcy). This reaction is inferred from the event in mouse (Mozier et al. 1988).
Equation: Me2Se + SAM => Me3Se+ + SAH
Location: cytosol
Catalyst: INMT, dimethyl selenide methyltransferase activity
Where:
  Me3Se+ = trimethylselenonium
References, PMID: 3350800

Genes (1): INMT

Name of the pathway: Methylation of MeSeH for excretion
Reactome R-HSA-2408552; GO: selenium compound metabolic process (GO:0001887)

Part of: Selenoamino acid metabolism

Methylselenol (MeSeH) is further methylated to dimethylselenide (Me2Se) and trimethylselenonium (Me3Se+) for excretion.
References, PMID: 17988700